Automatic matches of the figure's words to Homo sapiens gene names (unchecked): TSC2, TSC1, RHEB, MTOR, EGR1

Caption: Differential expression of mTOR and HIF-1α pathways between leiomyoma, HLRCC and leiomyosarcoma. Hypoxia up-regulates HIF-1α expression through inhibition of the prolyl hydroxylases PHD1 and PHD2. In addition, hypoxia activates the TSC1/TSC2 (hamartin/tuberin) complex via sensing proteins such as AMPK or REDD1. The TSC1/TSC2 complex functions as a GTPase activator for Rheb, promoting Rheb inactivation. As mTOR activity is dependent on stimulation by Rheb, this leads to mTOR inactivation and resultant down-regulation of HIF-1α protein expression. Thus, the mTOR pathway provides a negative feedback mechanism of HIF-1α activation under hypoxic conditions. mTOR and EGR-1 are potent inducers of HIF-1α activation, and are both down-regulated in leiomyoma tissue, explaining HIF-1α down-regulation despite tumor hypoxia in leiomyomas. Lack of HIF-1α expression is likely responsible for the reduced vascularity of these fibroid tumors. In HLRCC fibroids, accumulation of fumarate due to FH mutation leads to PHD1 and PHD2 inactivation and resultant HIF-1α overexpression, which is likely responsible for the increased vascularity of these tumors. AMPK up-regulation and AKT down-regulation in HLRCC fibroids suggests that mTOR activity is reduced in these tumors. In leiomyosarcoma, up-regulation of AKT and ERK inhibit the TSC1/TSC2 complex, leading to mTOR activation, contributing to tumor progression and metastases. In addition to mTOR activation, hypoxia likely leads to the observed HIF-1α overexpression in leiomyosarcomas, which in turn contributes to the increased vascularity of these tumors. PHD1, prolyl hydroxylase 1; PHD2, prolyl hydroxylase 2; AMPK, AMP-activated protein kinase; REDD1, regulated in development and DNA damage response 1; Rheb, RAS homologue enriched in brain; PI3K, phosphatidylinositol-3-kinase; ERK, extracellular signal-regulated kinase; RAS, rat sarcoma; mTOR, mammalian target of rapamycin; EGR-1, early growth response-1; HIF-1α, hypoxia-inducible factor-1α; FH, fumarate hydratase; HLRCC, hereditary leiomyomatosis.
Paper: The role of angiogenic factors in fibroid pathogenesis: potential implications for future therapy. Reshef Tal, et al. Hum Reprod Update. 2014 Mar;20(2):194-216. PMC3922145, F3
Pathway figure: Differential expression of mTOR and HIF-1A pathways between leiomyoma, HLRCC and leiomyosarcoma
